Regulator: PTPN11
Type: protein
Organism: Homo sapiens
Identifier: Q06124
Protein name: Tyrosine-protein phosphatase non-receptor type 11

Targets:
- PTPN11 up-regulates the activity of ERK1/2 (protein family) (indirect). PMID 11085989
- PTPN11 up-regulates the activity of GRB2 by binding. PMID 11085989
- PTPN11 up-regulates the activity of CDC73 by dephosphorylation. PMID 21726809
- PTPN11 up-regulates the activity of CDKN1B by dephosphorylation. PMID 19066472
- PTPN11 up-regulates CSF2RB by dephosphorylation; target modified by phosphorylation:Tyr628. PMID 9162089
- PTPN11 up-regulates the activity of GRB2 by dephosphorylation at Tyr209. PMID 23420874
- PTPN11 up-regulates the activity of GRB7 by dephosphorylation. PMID 20142421
- PTPN11 up-regulates HOXA10 by dephosphorylation. PMID 19022774
- PTPN11 up-regulates the activity of HRAS by dephosphorylation at Tyr32. PMID 26617336
- PTPN11 stabilizes JAK2 by dephosphorylation at Tyr1007. PMID 14522994
- PTPN11 up-regulates the activity of JAK2 by dephosphorylation at Tyr570. PMID 30108215
- PTPN11 up-regulates the activity of KRAS by dephosphorylation at Tyr32. PMID 26617336
- PTPN11 up-regulates MAP3K5 by dephosphorylation at Tyr718. PMID 19287004
- PTPN11 stabilizes MAP3K5 by dephosphorylation. PMID 19287004
- PTPN11 up-regulates the activity of NRAS by dephosphorylation at Tyr32. PMID 26617336
- PTPN11 up-regulates the activity of SRC by dephosphorylation at Tyr530. PMID 17974954
- PTPN11 down-regulates CTNNA1 by dephosphorylation at Tyr148. PMID 16767162
- PTPN11 down-regulates the activity of EGFR by dephosphorylation at Tyr1016. PMID 14560030, PMID 12582165
- PTPN11 down-regulates ERBB2 by dephosphorylation at Tyr1023. PMID 32024694
- PTPN11 down-regulates the activity of FGFR2 by dephosphorylation. PMID 23420874
- PTPN11 down-regulates the activity of GAB1 by dephosphorylation at Tyr659, Tyr589, Tyr627. PMID 11323411, PMID 10068651
- PTPN11 down-regulates GAB1 by dephosphorylation at Tyr627, Tyr659. PMID 10068651
- PTPN11 down-regulates GAB2 by dephosphorylation at Tyr614. PMID 15170389
- PTPN11 down-regulates the activity of GRIN2B by dephosphorylation at Tyr1474. PMID 32140036
- PTPN11 down-regulates the activity of IRF8 by dephosphorylation. PMID 27769062
- PTPN11 down-regulates IRS1 by dephosphorylation at Tyr1179, Tyr896. PMID 7515062, PMID 10660596
- PTPN11 down-regulates the activity of ITK by dephosphorylation. PMID 33624224
- PTPN11 down-regulates MPZL1 by dephosphorylation at Tyr263. PMID 10681522
- PTPN11 down-regulates the activity of NEDD9 by dephosphorylation. PMID 19275884
- PTPN11 down-regulates the activity of NTRK2 by dephosphorylation. PMID 28947394
- PTPN11 down-regulates the activity of PDCD1 by dephosphorylation. PMID 32437509
- PTPN11 down-regulates the activity of PDGFRB by dephosphorylation at Tyr740, Tyr751, Tyr771. PMID 7545675
- PTPN11 down-regulates PTK2 by dephosphorylation at Tyr577. PMID 16920701
- PTPN11 down-regulates the activity of PTK2B by dephosphorylation at Tyr906. PMID 10880513
- PTPN11 down-regulates the activity of SLC25A4 by dephosphorylation. PMID 29255148
- PTPN11 down-regulates SPRY1 by dephosphorylation. PMID 16481357
- PTPN11 down-regulates the activity of SRC by dephosphorylation at Tyr419. PMID 18482983
- PTPN11 down-regulates the activity of STAT1 by dephosphorylation at Tyr701, Ser727. PMID 12270932
- PTPN11 down-regulates the activity of STAT3 by dephosphorylation at Tyr705. PMID 16611743
- PTPN11 down-regulates the activity of SYK by dephosphorylation. PMID 23182168
- PTPN11 down-regulates the activity of α-Catenin (protein family) by dephosphorylation. PMID 16767162